Protoheme biosynthesis in Enterobacter sp. (strain 638)

Class: Porphyrin-containing compound metabolism

Sub-pathway: protoheme from protoporphyrin-IX
Step 1 of 1: Ferrochelatase, gene hemH (Ent638_0955), UniProt A4W7F9, EC 4.98.1.1
  heme b + 2 H(+) = protoporphyrin IX + Fe(2+) [RHEA:22584]
  Location: Cytoplasm
  Function: Catalyzes the ferrous insertion into protoporphyrin IX.
  Evidence for the pathway: by sequence model
